RANBP1: innate immunity interactions
Curated in InnateDB. Organism: Homo sapiens.

- RANBP1 interacts with HNF1A (physical association). coimmunoprecipitation, hepatocyte, hepatoma cell line, PMID 18160415; affinity chromatography technology, PMID 18160415